MNXR179594: RXN66-3

Reaction: NADH (MNXM10) + acetate (MNXM26) = acetaldehyde (MNXM75) + NAD(+) (MNXM8)
Not balanced or not checked.
Compounds:
- NADH (MNXM10; chebi:57945), C21H27N7O14P2, charge -2, SMILES NC(=O)C1=CN([C@@H]2O[C@H](COP(=O)([O-])OP(=O)([O-])OC[C@H]3O[C@@H](N4C=NC5=C4N=CN=C5N)[C@H](O)[C@@H]3O)[C@@H](O)[C@H]2O)C=CC1
- acetate (MNXM26; chebi:30089), C2H3O2, charge -1, SMILES CC(=O)[O-]
- acetaldehyde (MNXM75; chebi:15343), C2H4O, charge 0, SMILES CC=O
- NAD(+) (MNXM8; chebi:57540), C21H26N7O14P2, charge -1, SMILES NC(=O)C1=CC=C[N+]([C@@H]2O[C@H](COP(=O)([O-])OP(=O)([O-])OC[C@H]3O[C@@H](N4C=NC5=C4N=CN=C5N)[C@H](O)[C@@H]3O)[C@@H](O)[C@H]2O)=C1

The same reaction in each source database:
- ModelSEED rxn31030 (RXN66-3; reac_1231): NAD + Acetaldehyde = NADH + Acetate
